Automatic matches of the figure's words to Homo sapiens gene names (unchecked): ACVR1B, TF, BMPR2, TGFBR2, SMAD4, CREB1, SP1
Automatic matches of the figure's words to Mus musculus gene names (unchecked): Acvr1b, Bmpr2, Tgfbr2, Smad4, Creb1, Sp1

Caption: Schematic illustration showing the interaction modes between SMAD4 and coactivators during SMAD4-mediated feedback regulation of TGF-β family signaling pathway. S indicates transcription factor SMAD4, C, J, and P indicate the co-activators CREB1, c-JUN, and SP1, respectively.
Paper: SMAD4 Feedback Activates the Canonical TGF-β Family Signaling Pathways. Lu Liu, et al. Int J Mol Sci. 2021 Sep;22(18):10024. PMC8471547, F6
Pathway figure: SMAD4 Feedback Activates the Canonical TGFB Family Signaling Pathways
